5-formylcytosine in DNA,2-oxoglutarate:oxygen oxidoreductase
KEGG reaction R13109

Equation
5-Formylcytosine in DNA + 2-Oxoglutarate + Oxygen <=> 5-Carboxycytosine in DNA + Succinate + CO2

Compounds
  Oxygen (C00007, O2)
  CO2 (C00011, CO2)
  2-Oxoglutarate (C00026, C5H6O5)
  Succinate (C00042, C4H6O4)
  5-Formylcytosine in DNA (C22620)
  5-Carboxycytosine in DNA (C22621)

Enzymes
  methylcytosine dioxygenase (EC 1.14.11.80)

Cross-references
  RHEA: 53835
